RHEA:61744: steviolbioside + UDP-alpha-D-glucose = stevioside + UDP

Left side:
- steviolbioside [steviolbioside(1−)]: CHEBI:145009; formula C32H49O13, charge -1; SMILES C=C1C[C@@]23CC[C@H]4[C@@](C)(CCC[C@@]4(C)C(=O)[O-])[C@@H]2CC[C@]1(O[C@@H]1O[C@H](CO)[C@@H](O)[C@H](O)[C@H]1O[C@@H]1O[C@H](CO)[C@@H](O)[C@H](O)[C@H]1O)C3
- UDP-alpha-D-glucose [UDP-α-D-glucose(2−)]: CHEBI:58885; formula C15H22N2O17P2, charge -2; SMILES O=c1ccn([C@@H]2O[C@H](COP(=O)([O-])OP(=O)([O-])O[C@H]3O[C@H](CO)[C@@H](O)[C@H](O)[C@H]3O)[C@@H](O)[C@H]2O)c(=O)[nH]1
Right side:
- stevioside: CHEBI:9271; formula C38H60O18, charge 0; SMILES C=C1C[C@@]23CC[C@H]4[C@@](C)(CCC[C@@]4(C)C(=O)O[C@@H]4O[C@H](CO)[C@@H](O)[C@H](O)[C@H]4O)[C@@H]2CC[C@]1(O[C@@H]1O[C@H](CO)[C@@H](O)[C@H](O)[C@H]1O[C@@H]1O[C@H](CO)[C@@H](O)[C@H](O)[C@H]1O)C3
- UDP [UDP(3−)]: CHEBI:58223; formula C9H11N2O12P2, charge -3; SMILES O=c1ccn([C@@H]2O[C@H](COP(=O)([O-])OP(=O)([O-])[O-])[C@@H](O)[C@H]2O)c(=O)[nH]1
Reaction SMILES (left to right): [H][C@]12CC[C@]34CC(=C)[C@](O[C@@H]5O[C@H](CO)[C@@H](O)[C@H](O)[C@H]5O[C@@H]5O[C@H](CO)[C@@H](O)[C@H](O)[C@H]5O)(CC[C@@]3([H])[C@]1(C)CCC[C@@]2(C)C(=O)[O-])C4.O=C1C=CN([C@@H]2O[C@H](COP(=O)([O-])OP(=O)([O-])O[C@H]3O[C@H](CO)[C@@H](O)[C@H](O)[C@H]3O)[C@@H](O)[C@H]2O)C(=O)N1>>[H][C@]12CC[C@]34CC(=C)[C@](O[C@@H]5O[C@H](CO)[C@@H](O)[C@H](O)[C@H]5O[C@@H]5O[C@H](CO)[C@@H](O)[C@H](O)[C@H]5O)(CC[C@@]3([H])[C@]1(C)CCC[C@@]2(C)C(=O)O[C@@H]1O[C@H](CO)[C@@H](O)[C@H](O)[C@H]1O)C4.O=C1C=CN([C@@H]2O[C@H](COP(=O)([O-])OP(=O)([O-])[O-])[C@@H](O)[C@H]2O)C(=O)N1
Status: approved, chemically balanced.
Gene Ontology function: GO:0102379 steviolbioside glucosyltransferase activity (stevioside forming)
Cross-references: MetaCyc RXN-13514

Enzymes curated in Swiss-Prot (1 proteins, 1 organisms):
- Stevia rebaudiana (Stevia) (Eupatorium rebaudianum): UGT74G1, UDP-glycosyltransferase 74G1 (Q6VAA6; physiological direction left-to-right; experimental; PMID:15610349)

Literature: PMID:15610349
